Pathway: glycerol degradation via glycerol kinase pathway
Organism: Mycobacterium tuberculosis (strain CDC 1551 / Oshkosh)

Class: Polyol metabolism

Sub-pathway: sn-glycerol 3-phosphate from glycerol
Step 1 of 1: Glycerol kinase, gene glpK (MT3798), UniProt P9WPK0, EC 2.7.1.30
  glycerol + ATP = sn-glycerol 3-phosphate + ADP + H(+) [RHEA:21644]
  Regulation: Inhibited by fructose 1,6-bisphosphate (FBP).
  Evidence for the pathway: by sequence model
